Organism: Frankia casuarinae (strain DSM 45818 / CECT 9043 / HFP020203 / CcI3)

Sub-pathway: 5-amino-1-(5-phospho-D-ribosyl)imidazole from N(2)-formyl-N(1)-(5-phospho-D-ribosyl)glycinamide
Step 1 of 2: Phosphoribosylformylglycinamidine synthase subunit PurL, gene purL (Francci3_4417), UniProt Q2J4M9, EC 6.3.5.3
  N(2)-formyl-N(1)-(5-phospho-beta-D-ribosyl)glycinamide + L-glutamine + ATP + H2O = 2-formamido-N(1)-(5-O-phospho-beta-D-ribosyl)acetamidine + L-glutamate + ADP + phosphate + H(+) [RHEA:17129]
  Location: Cytoplasm
  Function: Part of the phosphoribosylformylglycinamidine synthase complex involved in the purines biosynthetic pathway. Catalyzes the ATP-dependent conversion of formylglycinamide ribonucleotide (FGAR) and glutamine to yield formylglycinamidine ribonucleotide (FGAM) and glutamate. The FGAM synthase complex is composed of three subunits. PurQ produces an ammonia molecule by converting glutamine to glutamate. PurL transfers the ammonia molecule to FGAR to form FGAM in an ATP-dependent manner. PurS interacts with PurQ and PurL and is thought to assist in the transfer of the ammonia molecule from PurQ to PurL.
  Evidence for the pathway: by sequence model
Step 1 of 2: Phosphoribosylformylglycinamidine synthase subunit PurQ, gene purQ (Francci3_4416), UniProt Q2J4N0, EC 6.3.5.3, 3.5.1.2
  N(2)-formyl-N(1)-(5-phospho-beta-D-ribosyl)glycinamide + L-glutamine + ATP + H2O = 2-formamido-N(1)-(5-O-phospho-beta-D-ribosyl)acetamidine + L-glutamate + ADP + phosphate + H(+) [RHEA:17129]
  L-glutamine + H2O = L-glutamate + NH4(+) [RHEA:15889]
  Location: Cytoplasm
  Function: Part of the phosphoribosylformylglycinamidine synthase complex involved in the purines biosynthetic pathway. Catalyzes the ATP-dependent conversion of formylglycinamide ribonucleotide (FGAR) and glutamine to yield formylglycinamidine ribonucleotide (FGAM) and glutamate. The FGAM synthase complex is composed of three subunits. PurQ produces an ammonia molecule by converting glutamine to glutamate. PurL transfers the ammonia molecule to FGAR to form FGAM in an ATP-dependent manner. PurS interacts with PurQ and PurL and is thought to assist in the transfer of the ammonia molecule from PurQ to PurL.
  Evidence for the pathway: by sequence model

Pathway: IMP biosynthesis via de novo pathway (purine metabolism) in Frankia casuarinae (strain DSM 45818 / CECT 9043 / HFP020203 / CcI3).
